AASDHPPT (aminoadipate-semialdehyde dehydrogenase-phosphopantetheinyl transferase)
Signalling relations curated in SPIKE. Organism: Homo sapiens.

Upstream: ATR regulates (effect not stated) AASDHPPT by phosphorylation. Stokes et al (Comb Lab) [Stokes 2007, PMID 18077418]
Upstream: ATM regulates (effect not stated) AASDHPPT by phosphorylation [Matsuoka 2007, PMID 17525332]
Interacts with: HLA-B (Y2H) [PMID 17145710, 17353931]; EIF1B (Y2H) [PMID 17145710]; MDFI (IP) [PMID 16189514, 16713569]; TRAF2 (IP) [PMID 16189514, 16713569]